CF airway epithelium and pathogen adaptation
Cystic fibrosis lung environment and Pseudomonas aeruginosa infection. Anjali Y. Bhagirath, et al. BMC Pulm Med. 2016;16:174. PMC5139081, F8

CF airway epithelium and pathogen adaptation. Defective CFTR leads to decreased airway surface liquid (ASL) layer. This facilitates microbial colonization and airway inflammation. Pathogen-associated molecular patterns (PAMPs) activate Toll-like receptor (TLR) signaling to activate Interleukin-8 (IL-8) and therefore to recruit polymorphonuclear neutrophils (PMNs). The increasing PMNs result in oxidative stress within the airways by forming reactive oxygen species (ROS). The increased oxidative stress further activates the mitogen activated protein kinase pathway, activating IL-8 and thus recruiting more PMNs. Mutated CFTR in the epithelial cells is unable to channel the antioxidants Glutathione (GSH) and thiocyanate (SCN−) into the airway, limiting their ability to counteract the oxidative stress. TLR expression and signaling is also altered in CF epithelium. Expression of TLR2 and TLR5 at the apical surface is increased, whereas TLR4 expression is limited to endosome (not shown here). NF-κB in CF airway epithelial cells is constitutively activated, resulting in the production of inflammatory cytokines including IL-8 and granulocyte macrophage colony stimulating factor (GM-CSF). This also leads to recruitment of PMNs independent of TLR’s interaction with the adaptor protein MyD88. Bacterial PAMPs further increase NF-κB signaling through activation of TLR-MyD88 signaling. The inhaled bacteria start interacting and aggregating to form biofilms. P. aeruginosa also releases outer membrane vesicles containing CF inhibitory factor (Cif), a protein that further inhibits the recycling of CFTR in the host further contributing to the cycle of hyper-inflammation and bacterial colonization

Possible Homo sapiens genes, matched automatically to the figure's text: CFTR, MYD88, TLR2
